hexabromocyclododecane (part 3 of 3)
Mus musculus, Comparative Toxicogenomics Database, MeSH C089796

- [Flame Retardants results in increased abundance of hexabromocyclododecane] which results in increased expression of MFSD1 mRNA (PMID 38995820)
- [Flame Retardants results in increased abundance of hexabromocyclododecane] which results in increased expression of MGAT4B mRNA (PMID 38995820)
- [Flame Retardants results in increased abundance of hexabromocyclododecane] which results in decreased expression of MIDN mRNA (PMID 38995820)
- [Flame Retardants results in increased abundance of hexabromocyclododecane] which results in decreased expression of MIR22HG mRNA (PMID 38995820)
- NLRP3 protein promotes the reaction [hexabromocyclododecane results in increased phosphorylation of MLKL protein] (PMID 37923287)
- [Flame Retardants results in increased abundance of hexabromocyclododecane] which results in decreased expression of MOB3A mRNA (PMID 38995820)
- [Flame Retardants results in increased abundance of hexabromocyclododecane] which results in increased expression of MORC4 mRNA (PMID 38995820)
- [Flame Retardants results in increased abundance of hexabromocyclododecane] which results in decreased expression of MRGPRF mRNA (PMID 38995820)
- [Flame Retardants results in increased abundance of hexabromocyclododecane] which results in increased expression of MROH1 mRNA (PMID 38995820)
- [Flame Retardants results in increased abundance of hexabromocyclododecane] which results in increased expression of MTUS1 mRNA (PMID 38995820)
- [Flame Retardants results in increased abundance of hexabromocyclododecane] which results in decreased expression of MVD mRNA (PMID 38995820)
- [Flame Retardants results in increased abundance of hexabromocyclododecane] which results in decreased expression of MYCBP mRNA (PMID 38995820)
- [Flame Retardants results in increased abundance of hexabromocyclododecane] which results in increased expression of MYO5A mRNA (PMID 38995820)
- [Flame Retardants results in increased abundance of hexabromocyclododecane] which results in increased expression of NAV2 mRNA (PMID 38995820)
- [Flame Retardants results in increased abundance of hexabromocyclododecane] which results in increased expression of NCEH1 mRNA (PMID 38995820)
- [Flame Retardants results in increased abundance of hexabromocyclododecane] which results in decreased expression of NEDD9 mRNA (PMID 38995820)
- [Flame Retardants results in increased abundance of hexabromocyclododecane] which results in increased expression of NEU1 mRNA (PMID 38995820)
- [Flame Retardants results in increased abundance of hexabromocyclododecane] which results in increased expression of NHLRC3 mRNA (PMID 38995820)
- NLRP3 protein promotes the reaction [hexabromocyclododecane results in increased expression of ZBP1 protein] (PMID 37923287)
- [Flame Retardants results in increased abundance of hexabromocyclododecane] which results in decreased expression of NPAS4 mRNA (PMID 38995820)
- [Flame Retardants results in increased abundance of hexabromocyclododecane] which results in increased expression of NPC1 mRNA (PMID 38995820)
- [Flame Retardants results in increased abundance of hexabromocyclododecane] which results in decreased expression of NR2F2 mRNA (PMID 38995820)
- [Flame Retardants results in increased abundance of hexabromocyclododecane] which results in decreased expression of NRP1 mRNA (PMID 38995820)
- [Flame Retardants results in increased abundance of hexabromocyclododecane] which results in decreased expression of OAS3 mRNA (PMID 38995820)
- [Flame Retardants results in increased abundance of hexabromocyclododecane] which results in increased expression of OGDHL mRNA (PMID 38995820)
- [Flame Retardants results in increased abundance of hexabromocyclododecane] which results in decreased expression of OLFML3 mRNA (PMID 38995820)
- [Flame Retardants results in increased abundance of hexabromocyclododecane] which results in decreased expression of OSTC mRNA (PMID 38995820)
- [Flame Retardants results in increased abundance of hexabromocyclododecane] which results in increased expression of OTUD3 mRNA (PMID 38995820)
- [Flame Retardants results in increased abundance of hexabromocyclododecane] which results in increased expression of PACS2 mRNA (PMID 38995820)
- [Flame Retardants results in increased abundance of hexabromocyclododecane] which results in decreased expression of PALLD mRNA (PMID 38995820)
- [Flame Retardants results in increased abundance of hexabromocyclododecane] which results in increased expression of PARVB mRNA (PMID 38995820)
- [Flame Retardants results in increased abundance of hexabromocyclododecane] which results in increased expression of PATL1 mRNA (PMID 38995820)
- [Flame Retardants results in increased abundance of hexabromocyclododecane] which results in decreased expression of PCDH18 mRNA (PMID 38995820)
- [Flame Retardants results in increased abundance of hexabromocyclododecane] which results in decreased expression of PCDH19 mRNA (PMID 38995820)
- [Flame Retardants results in increased abundance of hexabromocyclododecane] which results in decreased expression of PDE4B mRNA (PMID 38995820)
- [Flame Retardants results in increased abundance of hexabromocyclododecane] which results in increased expression of PHOSPHO1 mRNA (PMID 38995820)
- [Flame Retardants results in increased abundance of hexabromocyclododecane] which results in decreased expression of PIK3R1 mRNA (PMID 38995820)
- [Flame Retardants results in increased abundance of hexabromocyclododecane] which results in decreased expression of PIK3R3 mRNA (PMID 38995820)
- [Flame Retardants results in increased abundance of hexabromocyclododecane] which results in increased expression of PIK3R5 mRNA (PMID 38995820)
- [Flame Retardants results in increased abundance of hexabromocyclododecane] which results in increased expression of PIM1 mRNA (PMID 38995820)
- [Flame Retardants results in increased abundance of hexabromocyclododecane] which results in increased expression of PKN1 mRNA (PMID 38995820)
- [Flame Retardants results in increased abundance of hexabromocyclododecane] which results in decreased expression of PLCD1 mRNA (PMID 38995820)
- [Flame Retardants results in increased abundance of hexabromocyclododecane] which results in increased expression of PLIN2 mRNA (PMID 38995820)
- [Flame Retardants results in increased abundance of hexabromocyclododecane] which results in decreased expression of PMEPA1 mRNA (PMID 38995820)
- [Flame Retardants results in increased abundance of hexabromocyclododecane] which results in increased expression of PMM1 mRNA (PMID 38995820)
- hexabromocyclododecane analog inhibits the reaction [Fatty Acids, Omega-3 analog results in increased expression of PPARA mRNA] (PMID 27717803)
- [hexabromocyclododecane co-treated with Dietary Fats] results in increased expression of PPARA mRNA (PMID 24398136)
- [hexabromocyclododecane co-treated with Dietary Fats] results in increased expression of PPARG mRNA (PMID 24398136)
- [Flame Retardants results in increased abundance of hexabromocyclododecane] which results in increased expression of PPARGC1B mRNA (PMID 38995820)
- [Flame Retardants results in increased abundance of hexabromocyclododecane] which results in decreased expression of PRKAR2B mRNA (PMID 38995820)
- [Flame Retardants results in increased abundance of hexabromocyclododecane] which results in decreased expression of PRKCA mRNA (PMID 38995820)
- [Flame Retardants results in increased abundance of hexabromocyclododecane] which results in decreased expression of PRKG2 mRNA (PMID 38995820)
- [Flame Retardants results in increased abundance of hexabromocyclododecane] which results in decreased expression of PRRX1 mRNA (PMID 38995820)
- [Flame Retardants results in increased abundance of hexabromocyclododecane] which results in increased expression of PSAP mRNA (PMID 38995820)
- [Flame Retardants results in increased abundance of hexabromocyclododecane] which results in decreased expression of PSME2 mRNA (PMID 38995820)
- [Flame Retardants results in increased abundance of hexabromocyclododecane] which results in increased expression of RAB3GAP2 mRNA (PMID 38995820)
- [Flame Retardants results in increased abundance of hexabromocyclododecane] which results in increased expression of RERE mRNA (PMID 38995820)
- [Flame Retardants results in increased abundance of hexabromocyclododecane] which results in increased expression of RETREG1 mRNA (PMID 38995820)
- [Flame Retardants results in increased abundance of hexabromocyclododecane] which results in decreased expression of RGMA mRNA (PMID 38995820)
- [Flame Retardants results in increased abundance of hexabromocyclododecane] which results in decreased expression of RNF145 mRNA (PMID 38995820)
- [Flame Retardants results in increased abundance of hexabromocyclododecane] which results in increased expression of RRAGC mRNA (PMID 38995820)
- [Flame Retardants results in increased abundance of hexabromocyclododecane] which results in increased expression of RUSC2 mRNA (PMID 38995820)
- [Flame Retardants results in increased abundance of hexabromocyclododecane] which results in decreased expression of SAMD9L mRNA (PMID 38995820)
- [Flame Retardants results in increased abundance of hexabromocyclododecane] which results in decreased expression of SARDH mRNA (PMID 38995820)
- [Flame Retardants results in increased abundance of hexabromocyclododecane] which results in increased expression of SARS mRNA (PMID 38995820)
- [Flame Retardants results in increased abundance of hexabromocyclododecane] which results in increased expression of SCPEP1 mRNA (PMID 38995820)
- [Flame Retardants results in increased abundance of hexabromocyclododecane] which results in decreased expression of SEC16B mRNA (PMID 38995820)
- [Flame Retardants results in increased abundance of hexabromocyclododecane] which results in increased expression of SERAC1 mRNA (PMID 38995820)
- [Flame Retardants results in increased abundance of hexabromocyclododecane] which results in decreased expression of SERPINH1 mRNA (PMID 38995820)
- [Flame Retardants results in increased abundance of hexabromocyclododecane] which results in increased expression of SGPL1 mRNA (PMID 38995820)
- [Flame Retardants results in increased abundance of hexabromocyclododecane] which results in decreased expression of SH3PXD2A mRNA (PMID 38995820)
- [Flame Retardants results in increased abundance of hexabromocyclododecane] which results in decreased expression of SH3PXD2B mRNA (PMID 38995820)
- [Flame Retardants results in increased abundance of hexabromocyclododecane] which results in increased expression of SIRT2 mRNA (PMID 38995820)
- [Flame Retardants results in increased abundance of hexabromocyclododecane] which results in increased expression of SLC25A37 mRNA (PMID 38995820)
- hexabromocyclododecane promotes the reaction [Dietary Fats results in decreased expression of SLC2A4 mRNA] (PMID 24398136)
- [Flame Retardants results in increased abundance of hexabromocyclododecane] which results in decreased expression of SLC38A4 mRNA (PMID 38995820)
- [Flame Retardants results in increased abundance of hexabromocyclododecane] which results in increased expression of SLC38A7 mRNA (PMID 38995820)
- [Flame Retardants results in increased abundance of hexabromocyclododecane] which results in increased expression of SLC6A8 mRNA (PMID 38995820)
- [Flame Retardants results in increased abundance of hexabromocyclododecane] which results in decreased expression of SLCO3A1 mRNA (PMID 38995820)
- [Flame Retardants results in increased abundance of hexabromocyclododecane] which results in increased expression of SLF2 mRNA (PMID 38995820)
- [Flame Retardants results in increased abundance of hexabromocyclododecane] which results in decreased expression of SMPD3 mRNA (PMID 38995820)
- [Flame Retardants results in increased abundance of hexabromocyclododecane] which results in increased expression of SMURF1 mRNA (PMID 38995820)
- [Flame Retardants results in increased abundance of hexabromocyclododecane] which results in increased expression of SMYD3 mRNA (PMID 38995820)
- [Flame Retardants results in increased abundance of hexabromocyclododecane] which results in decreased expression of SNAI1 mRNA (PMID 38995820)
- [Flame Retardants results in increased abundance of hexabromocyclododecane] which results in decreased expression of SOCS5 mRNA (PMID 38995820)
- [Flame Retardants results in increased abundance of hexabromocyclododecane] which results in increased expression of SORD mRNA (PMID 38995820)
- [Flame Retardants results in increased abundance of hexabromocyclododecane] which results in decreased expression of SPARC mRNA (PMID 38995820)
- [Flame Retardants results in increased abundance of hexabromocyclododecane] which results in increased expression of SPG11 mRNA (PMID 38995820)
- [Flame Retardants results in increased abundance of hexabromocyclododecane] which results in decreased expression of SPON2 mRNA (PMID 38995820)
- [Flame Retardants results in increased abundance of hexabromocyclododecane] which results in increased expression of SQSTM1 mRNA (PMID 38995820)
- [Flame Retardants results in increased abundance of hexabromocyclododecane] which results in increased expression of ST13 mRNA (PMID 38995820)
- [Flame Retardants results in increased abundance of hexabromocyclododecane] which results in increased expression of STARD5 mRNA (PMID 38995820)
- [Flame Retardants results in increased abundance of hexabromocyclododecane] which results in increased expression of STK17B mRNA (PMID 38995820)
- [Flame Retardants results in increased abundance of hexabromocyclododecane] which results in decreased expression of SYNPO mRNA (PMID 38995820)
- [Flame Retardants results in increased abundance of hexabromocyclododecane] which results in decreased expression of TAS1R1 mRNA (PMID 38995820)
- [Flame Retardants results in increased abundance of hexabromocyclododecane] which results in increased expression of TBC1D15 mRNA (PMID 38995820)
- [Flame Retardants results in increased abundance of hexabromocyclododecane] which results in increased expression of TBC1D17 mRNA (PMID 38995820)
- [Flame Retardants results in increased abundance of hexabromocyclododecane] which results in increased expression of TBC1D2 mRNA (PMID 38995820)
- [Flame Retardants results in increased abundance of hexabromocyclododecane] which results in increased expression of TCIM mRNA (PMID 38995820)
- [Flame Retardants results in increased abundance of hexabromocyclododecane] which results in decreased expression of TIMP3 mRNA (PMID 38995820)
- [Flame Retardants results in increased abundance of hexabromocyclododecane] which results in increased expression of TINAGL1 mRNA (PMID 38995820)
- [Flame Retardants results in increased abundance of hexabromocyclododecane] which results in decreased expression of TMEM119 mRNA (PMID 38995820)
- [Flame Retardants results in increased abundance of hexabromocyclododecane] which results in increased expression of TMEM192 mRNA (PMID 38995820)
- [Flame Retardants results in increased abundance of hexabromocyclododecane] which results in increased expression of TMEM199 mRNA (PMID 38995820)
- [hexabromocyclododecane co-treated with Dietary Fats] results in increased expression of TNF mRNA (PMID 24398136)
- [Flame Retardants results in increased abundance of hexabromocyclododecane] which results in increased expression of TNFAIP2 mRNA (PMID 38995820)
- [Flame Retardants results in increased abundance of hexabromocyclododecane] which results in increased expression of TNFRSF1B mRNA (PMID 38995820)
- [Flame Retardants results in increased abundance of hexabromocyclododecane] which results in decreased expression of TNKS1BP1 mRNA (PMID 38995820)
- [Flame Retardants results in increased abundance of hexabromocyclododecane] which results in decreased expression of TNNT2 mRNA (PMID 38995820)
- [Flame Retardants results in increased abundance of hexabromocyclododecane] which results in increased expression of TNPO2 mRNA (PMID 38995820)
- [Flame Retardants results in increased abundance of hexabromocyclododecane] which results in decreased expression of TNRC18 mRNA (PMID 38995820)
- [Flame Retardants results in increased abundance of hexabromocyclododecane] which results in increased expression of TOLLIP mRNA (PMID 38995820)
- [Flame Retardants results in increased abundance of hexabromocyclododecane] which results in increased expression of TPP1 mRNA (PMID 38995820)
- [Flame Retardants results in increased abundance of hexabromocyclododecane] which results in increased expression of TRIM37 mRNA (PMID 38995820)
- [Flame Retardants results in increased abundance of hexabromocyclododecane] which results in increased expression of TRMT1 mRNA (PMID 38995820)
- [Flame Retardants results in increased abundance of hexabromocyclododecane] which results in increased phosphorylation of TRP53 protein (PMID 38995820)
- [Flame Retardants results in increased abundance of hexabromocyclododecane] which results in increased expression of TSC1 mRNA (PMID 38995820)
- [Flame Retardants results in increased abundance of hexabromocyclododecane] which results in increased expression of TTC7B mRNA (PMID 38995820)
- [Flame Retardants results in increased abundance of hexabromocyclododecane] which results in increased expression of UAP1L1 mRNA (PMID 38995820)
- [Flame Retardants results in increased abundance of hexabromocyclododecane] which results in decreased expression of UGDH mRNA (PMID 38995820)
- [Flame Retardants results in increased abundance of hexabromocyclododecane] which results in increased expression of USB1 mRNA (PMID 38995820)
- [Flame Retardants results in increased abundance of hexabromocyclododecane] which results in decreased expression of VASN mRNA (PMID 38995820)
- [Flame Retardants results in increased abundance of hexabromocyclododecane] which results in increased expression of VAT1 mRNA (PMID 38995820)
- [Flame Retardants results in increased abundance of hexabromocyclododecane] which results in increased expression of VDAC2 mRNA (PMID 38995820)
- [Flame Retardants results in increased abundance of hexabromocyclododecane] which results in decreased expression of VDR mRNA (PMID 38995820)
- [Flame Retardants results in increased abundance of hexabromocyclododecane] which results in increased expression of VEGFB mRNA (PMID 38995820)
- [Flame Retardants results in increased abundance of hexabromocyclododecane] which results in increased expression of VPS11 mRNA (PMID 38995820)
- [Flame Retardants results in increased abundance of hexabromocyclododecane] which results in increased expression of VPS13C mRNA (PMID 38995820)
- [Flame Retardants results in increased abundance of hexabromocyclododecane] which results in increased expression of VPS35 mRNA (PMID 38995820)
- [Flame Retardants results in increased abundance of hexabromocyclododecane] which results in increased expression of WASHC2 mRNA (PMID 38995820)
- [Flame Retardants results in increased abundance of hexabromocyclododecane] which results in increased expression of WASHC5 mRNA (PMID 38995820)
- [Flame Retardants results in increased abundance of hexabromocyclododecane] which results in increased expression of WBP2 mRNA (PMID 38995820)
- [Flame Retardants results in increased abundance of hexabromocyclododecane] which results in increased expression of WDR7 mRNA (PMID 38995820)
- [Flame Retardants results in increased abundance of hexabromocyclododecane] which results in decreased expression of WFDC18 mRNA (PMID 38995820)
- [Flame Retardants results in increased abundance of hexabromocyclododecane] which results in increased expression of XPC mRNA (PMID 38995820)
- [Flame Retardants results in increased abundance of hexabromocyclododecane] which results in increased expression of ZFAND2A mRNA (PMID 38995820)
- [Flame Retardants results in increased abundance of hexabromocyclododecane] which results in decreased expression of ZFP36L1 mRNA (PMID 38995820)
- [Flame Retardants results in increased abundance of hexabromocyclododecane] which results in increased expression of ZFP622 mRNA (PMID 38995820)
- [Flame Retardants results in increased abundance of hexabromocyclododecane] which results in increased expression of ZFP655 mRNA (PMID 38995820)
- [Flame Retardants results in increased abundance of hexabromocyclododecane] which results in increased expression of ZFP979 mRNA (PMID 38995820)
- [Flame Retardants results in increased abundance of hexabromocyclododecane] which results in increased expression of ZFP982 mRNA (PMID 38995820)
- [Flame Retardants results in increased abundance of hexabromocyclododecane] which results in increased expression of ZFP984 mRNA (PMID 38995820)
- [Flame Retardants results in increased abundance of hexabromocyclododecane] which results in increased expression of ZXDC mRNA (PMID 38995820)

Effects on cell and tissue processes:
- hexabromocyclododecane results in decreased cell population proliferation, in Brain, Mesencephalon, Neurons, Cells, Cultured (PMID 26073293)
- Acetylcysteine inhibits the reaction [hexabromocyclododecane results in decreased cellular zinc ion homeostasis], in Neural Stem Cells, Cell Line, Tumor (PMID 29177809)
- Acetylcysteine inhibits the reaction [[hexabromocyclododecane results in decreased cellular zinc ion homeostasis] which results in increased abundance of Zinc], in Neural Stem Cells, Cell Line, Tumor, Cytoplasm (PMID 29177809)
- [hexabromocyclododecane co-treated with Ditiocarb] results in decreased cellular zinc ion homeostasis, in Neural Stem Cells, Cell Line, Tumor (PMID 29177809)
- [[hexabromocyclododecane co-treated with Ditiocarb] results in decreased cellular zinc ion homeostasis] which results in decreased abundance of Zinc, in Neural Stem Cells, Cell Line, Tumor, Cytoplasm (PMID 29177809)
- hexabromocyclododecane results in decreased cellular zinc ion homeostasis, in Neural Stem Cells, Cell Line, Tumor (PMID 29177809)
- [hexabromocyclododecane results in decreased cellular zinc ion homeostasis] which results in increased abundance of Zinc, in Neural Stem Cells, Cell Line, Tumor, Cytoplasm (PMID 29177809)
- [Fatty Acids, Omega-3 analog co-treated with hexabromocyclododecane analog] results in decreased cholesterol biosynthetic process, in Serum (PMID 27717803)
- hexabromocyclododecane affects host-mediated regulation of intestinal microbiota composition, in Cecum (PMID 39037918)
- [Fatty Acids, Omega-3 analog co-treated with hexabromocyclododecane analog] results in increased L-aspartate:2-oxoglutarate aminotransferase activity, in Serum (PMID 27717803)
- hexabromocyclododecane analog results in increased L-aspartate:2-oxoglutarate aminotransferase activity, in Serum (PMID 27717803)
- Fatty Acids, Omega-3 analog promotes the reaction [hexabromocyclododecane analog results in increased lipid biosynthetic process], in Liver (PMID 27717803)
- hexabromocyclododecane analog results in increased lipid biosynthetic process, in Liver (PMID 27717803)
- [hexabromocyclododecane affects lipid metabolic process] which affects the abundance of Fatty Acids, in Liver, Blood (PMID 39037918)
- [hexabromocyclododecane affects lipid metabolic process] which affects the abundance of Fatty Acids, Monounsaturated, in Brain (PMID 39037918)
- [hexabromocyclododecane affects lipid metabolic process] which affects the abundance of Fatty Acids, Unsaturated, in Brain (PMID 39037918)
- [hexabromocyclododecane affects lipid metabolic process] which affects the abundance of Phosphatidylcholines, in Brain (PMID 39037918)
- [hexabromocyclododecane affects lipid metabolic process] which affects the abundance of Phosphatidylethanolamines, in Brain (PMID 39037918)
- [hexabromocyclododecane affects lipid metabolic process] which affects the abundance of Sphingolipids, in Brain (PMID 39037918)
- [hexabromocyclododecane affects lipid metabolic process] which results in decreased abundance of Triglycerides, in Liver, Blood (PMID 39037918)
- hexabromocyclododecane results in decreased motor behavior, in Brain, Extremities (PMID 37923287)
- hexabromocyclododecane results in increased negative regulation of cell population proliferation, in Neural Stem Cells, Cell Line, Tumor (PMID 29177809)
- hexabromocyclododecane results in increased negative regulation of cell population proliferation, in Motor Neurons, Cell Line (PMID 29177809)
- hexabromocyclododecane results in increased negative regulation of cell population proliferation, in Chondrocytes (PMID 37923287)
- [Flame Retardants results in increased abundance of hexabromocyclododecane] which results in increased neuron apoptotic process, in Hippocampus, Neurons, Cell Line (PMID 38995820)
- hexabromocyclododecane results in increased positive regulation of apoptotic process, in Chondrocytes (PMID 37923287)
- [Flame Retardants results in increased abundance of hexabromocyclododecane] which results in increased positive regulation of autophagosome assembly, in Hippocampus, Neurons, Cell Line (PMID 38995820)
- 3-methyladenine inhibits the reaction [[Flame Retardants results in increased abundance of hexabromocyclododecane] which results in increased positive regulation of autophagy], in Hippocampus, Neurons, Cell Line (PMID 38995820)
- [Flame Retardants results in increased abundance of hexabromocyclododecane] which results in increased positive regulation of autophagy, in Hippocampus, Neurons, Cell Line (PMID 38995820)
- hexabromocyclododecane inhibits the reaction [Glutamic Acid results in increased positive regulation of cytosolic calcium ion concentration], in Hippocampus, Neurons, Cells, Cultured (PMID 29177809)
- hexabromocyclododecane inhibits the reaction [Zinc results in increased positive regulation of cytosolic calcium ion concentration], in Hippocampus, Neurons, Cells, Cultured (PMID 29177809)
- hexabromocyclododecane results in increased positive regulation of necroptotic process, in Chondrocytes (PMID 37923287)
- hexabromocyclododecane results in increased positive regulation of pyroptosis, in Chondrocytes (PMID 37923287)
- hexabromocyclododecane results in increased positive regulation of reactive oxygen species biosynthetic process, in Hippocampus (PMID 35950316)
- [Fatty Acids, Omega-3 analog co-treated with hexabromocyclododecane analog] results in decreased triglyceride biosynthetic process, in Serum (PMID 27717803)
- [Fatty Acids, Omega-3 analog co-treated with hexabromocyclododecane analog] results in increased triglyceride biosynthetic process, in Liver (PMID 27717803)
